Organism: Histoplasma mississippiense (Darling's disease fungus)

Member: Cytoplasmic tRNA 2-thiolation protein 2, gene NCS2, UniProt A6QYX4
  Location: Cytoplasm
  Function: Plays a central role in 2-thiolation of mcm(5)S(2)U at tRNA wobble positions of tRNA(Lys), tRNA(Glu) and tRNA(Gln). May act by forming a heterodimer with NCS6 that ligates sulfur from thiocarboxylated URM1 onto the uridine of tRNAs at wobble position. Prior mcm(5) tRNA modification by the elongator complex is required for 2-thiolation. May also be involved in protein urmylation.
  Evidence for the pathway: by sequence model
Member: Ubiquitin-related modifier 1, gene URM1, UniProt A6R989
  Location: Cytoplasm
  Function: Acts as a sulfur carrier required for 2-thiolation of mcm(5)S(2)U at tRNA wobble positions of cytosolic tRNA(Lys), tRNA(Glu) and tRNA(Gln). Serves as sulfur donor in tRNA 2-thiolation reaction by being thiocarboxylated (-COSH) at its C-terminus by the MOCS3 homolog UBA4. The sulfur is then transferred to tRNA to form 2-thiolation of mcm(5)S(2)U. Prior mcm(5) tRNA modification by the elongator complex is required for 2-thiolation. Also acts as a ubiquitin-like protein (UBL) that is covalently conjugated via an isopeptide bond to lysine residues of target proteins such as AHP1. The thiocarboxylated form serves as substrate for conjugation and oxidative stress specifically induces the formation of UBL-protein conjugates.
  Evidence for the pathway: by sequence model

Pathway: 5-methoxycarbonylmethyl-2-thiouridine-tRNA biosynthesis (trna modification) in Histoplasma mississippiense (Darling's disease fungus).
